Reaction: beta-D-glucose 6-phosphate (MNXM1105856) = 1D-myo-inositol 3-phosphate (MNXM1364686)
Mass and charge balanced.
Compounds:
- beta-D-glucose 6-phosphate (MNXM1105856; chebi:58247), C6H11O9P, charge -2, SMILES O=P([O-])([O-])OC[C@H]1O[C@@H](O)[C@H](O)[C@@H](O)[C@@H]1O
- 1D-myo-inositol 3-phosphate (MNXM1364686; chebi:58401), C6H11O9P, charge -2, SMILES O=P([O-])([O-])O[C@@H]1[C@@H](O)[C@H](O)[C@@H](O)[C@H](O)[C@@H]1O

The same reaction in each source database:
- BiGG: 1D-myo-Inositol 3-phosphate = Beta D glucose 6 phosphate C6H11O9P
- MetaCyc: beta-D-glucose 6-phosphate => 1D-myo-inositol 3-monophosphate
- ModelSEED: beta-D-Glucose 6-phosphate = Inositol 3-phosphate

Names: Myo-inositol-3-phosphate synthase (g6p-B); 1D-myo-inositol-3-phosphate lyase (isomerizing); R07324; myo-inositol-1-phosphate synthase; rxn462_m; inositol-3-phosphate synthase
EC numbers: 5.5.1.4 (inositol-3-phosphate synthase)
Source identifiers: BiGG MI3PSB, MetaCyc RXN66-579, ModelSEED rxn15669, ModelSEED rxn32550
MetaNetX MNXR195413
